MNXR171498: iron(III) salmochelin esterase

Reaction: H(+) (MNXM1) + Fe(III)-{N-(2,3-dihydroxybenzoyl)-L-seryl-[N-(C-5-[deoxy-beta-D-glucosyl]-2,3-dihydroxybenzoyl)-L-serine]2} (MNXM747345) = Fe(III)-di(C-5-deoxy-beta-D-glucosyl)-enterobactin (MNXM747343) + H2O (WATER)
Mass and charge balanced.
Compounds:
- H(+) (MNXM1; mnx:PROTON), H, charge 1, SMILES [H+]
- Fe(III)-{N-(2,3-dihydroxybenzoyl)-L-seryl-[N-(C-5-[deoxy-beta-D-glucosyl]-2,3-dihydroxybenzoyl)-L-serine]2} (MNXM747345; chebi:143773), C42H42FeN3O26, charge -4, SMILES O=C1N[C@H](C(=O)[O-])COC(=O)[C@@H]2COC(=O)[C@H](CO)NC(=O)C3=C4O[Fe-3]56(OC7=CC([C@@H]8O[C@H](CO)[C@@H](O)[C@H](O)[C@H]8O)=CC1=C7O5)(OC4=CC=C3)OC1=CC([C@@H]3O[C@H](CO)[C@@H](O)[C@H](O)[C@H]3O)=CC(=C1O6)C(=O)N2
- Fe(III)-di(C-5-deoxy-beta-D-glucosyl)-enterobactin (MNXM747343; chebi:143771), C42H41FeN3O25, charge -3, SMILES O=C1N[C@H]2COC(=O)[C@@H]3COC(=O)[C@H](COC2=O)NC(=O)C2=C4O[Fe-3]56(OC7=CC=CC1=C7O5)(OC4=CC([C@@H]1O[C@H](CO)[C@@H](O)[C@H](O)[C@H]1O)=C2)OC1=CC([C@@H]2O[C@H](CO)[C@@H](O)[C@H](O)[C@H]2O)=CC(=C1O6)C(=O)N3
- H2O (WATER; mnx:WATER), H2O, charge 0, SMILES [H]O[H]
EC numbers: 3.1.1.109 (iron(III) salmochelin esterase)

The same reaction in each source database:
- MetaCyc RXN-20021: iron(III)-[diglucosyl-enterobactin] complex + H2O => iron(III)-[salmochelin S2] complex + H+
- Rhea 60388: Fe(III)-di(C-5-deoxy-beta-D-glucosyl)-enterobactin + H2O = Fe(III)-{N-(2,3-dihydroxybenzoyl)-L-seryl-[N-(C-5-[deoxy-beta-D-glucosyl]-2,3-dihydroxybenzoyl)-L-serine]2} + H(+)
